prothiophos
Rattus norvegicus, Comparative Toxicogenomics Database, MeSH C032072

Interactions in context:
- zinc chloride inhibits the reaction [prothiophos results in increased secretion of HEXB protein] (PMID 15272608)
